MNXR135724: 1-tetradecanoyl-sn-glycerol 3-phosphate O-acyltransferase (n-C12:0)

Reaction: 1-dodecanoyl-sn-glycerol 3-phosphate (MNXM1103432) + Dodecanoyl-ACP (MNXM726235) = ACP (MNXM740696) + 1,2-didodecanoyl-sn-glycerol 3-phosphate (MNXM90509)
Not balanced or not checked.
Compounds:
- 1-dodecanoyl-sn-glycerol 3-phosphate (MNXM1103432; chebi:72682), C15H29O7P, charge -2, SMILES CCCCCCCCCCCC(=O)OC[C@@H](O)COP(=O)([O-])[O-]
- Dodecanoyl-ACP (MNXM726235; seedM:cpd11468)
- ACP (MNXM740696; seedM:cpd11493)
- 1,2-didodecanoyl-sn-glycerol 3-phosphate (MNXM90509; biggM:pa120), C27H52O8P, charge -1, SMILES CCCCCCCCCCCC(=O)OCC(COP(=O)([O-])O)OC(=O)CCCCCCCCCCC
EC numbers: 2.3.1.51 (1-acylglycerol-3-phosphate O-acyltransferase)

The same reaction in each source database:
- ModelSEED rxn08083 (1-tetradecanoyl-sn-glycerol 3-phosphate O-acyltransferase (n-C12:0); AGPAT120): H+ + Dodecanoyl-ACP + 1-dodecanoyl-sn-glycerol 3-phosphate = ACP + 1,2-didodecanoyl-sn-glycerol 3-phosphate
